5-hydroxyeicosatetraenoic acid lactone
Mus musculus, Comparative Toxicogenomics Database, MeSH C047651

Interactions in context:
- PON1 protein affects the metabolism of 5-hydroxyeicosatetraenoic acid lactone (PMID 12963475)
